Aspoxicillin
KEGG drug group DG00533

Class
- Antibacterial
- DG01710  beta-Lactam antibiotic
- DG01713  Penicillin skeleton group
- DG01480  Penicillin
- DG01780  Extended spectrum penicillin

Members
- D07469  Aspoxicillin (JAN/INN)
- D02504  Aspoxicillin hydrate (JP18)

Comment
- ATC code: J01CA19
